RLM1 (SGD:S000006010)
Organism: Saccharomyces cerevisiae S288C
Type: Gene Ontology causal activity model

Annotated activities:
- RLM1 has DNA binding, bending [direct assay: PMID 10064699]
- RLM1 has DNA-binding transcription factor activity, RNA polymerase II-specific [direct assay: PMID 9121433]
- RLM1 acts in signal transduction [mutant phenotype: PMID 7565726]
- RLM1 acts in positive regulation of transcription by RNA polymerase II [direct assay: PMID 12410835, PMID 9121433]
- RLM1 acts in regulation of flocculation [mutant phenotype: PMID 31441971]
- RLM1 acts in positive regulation of IRE1-mediated unfolded protein response [direct assay, mutant phenotype: PMID 42014513]
- RLM1 acts in positive regulation of transcription by RNA polymerase II (part of cellular response to stress) [direct assay, mutant phenotype: PMID 12410835, PMID 15116342]
- RLM1 acts in regulation of G1 to G0 transition [mutant phenotype: PMID 31141453]
- RLM1 acts in positive regulation of transcription by RNA polymerase II (part of cellular response to heat; input SED1) [mutant phenotype: PMID 20398213]
- RLM1 acts in positive regulation of transcription by RNA polymerase II (part of cellular response to heat; input HSP150) [mutant phenotype: PMID 20398213]
- RLM1 has sequence-specific DNA binding [direct assay: PMID 9121433]
Other statements:
- RLM1 (located in nucleus) [direct assay: PMID 12410835]